Caption: Scheme of macrophage migration inhibitory factor (MIF) induction of systemic inflammatory response syndrome (SIRS) and multiple organ dysfunction syndrome (MODS) through the T-helper (TH)1/TH2 cell pathway. ACTH, adrenocorticotropic hormone; CPB, cardiopulmonary bypass; IL, interleukin.
Paper: Macrophage migration inhibitory factor: controller of systemic inflammation. Douglas F Larson, et al. Crit Care. 2006;10(2):138-138. PMC1550887, Figure 1
Pathway figure: Macrophage migration inhibitory factor: controller of systemic inflammation
